Short-chain fatty acid receptors inhibit invasive phenotypes in breast cancer cells
Short-chain fatty acid receptors inhibit invasive phenotypes in breast cancer cells. Madhumathi Thirunavukkarasan, et al. PLoS One. 2017;12(10):e0186334. PMC5648159, F6

We provide novel data that demonstrate that activation of FFAR2 can activate LATS1 (repressor of YAP1), which results in an increase in E-cadherin levels. In contrast, FFAR3 activity inhibits the MAP/ERK pathway. These processes are likely to underlie the repressive effect of short chain fatty acid receptors on breast cancer cell invasion.

Candidate Homo sapiens genes, from OCR of the figure and alias matching: FFAR2, FFAR3, LATS1, YAP1, CDH1
